One subsystem of OptFlux repository model iMF721, a genome-scale metabolic model of an organism that the file does not name: 9 reactions and 9 genes.
The model file names no subsystems; reactions are grouped by the subsystem or pathway that their identifiers have in BiGG, VMH, KEGG or MetaCyc, so a group may be only a fragment of its pathway.

1. GTP 7,8-8,9-dihydrolase (pyrophosphate-forming), EC 3.5.4.25
   3 H2O + GTP => PPi + Formate + H+ + 2,5-Diamino-6-(5'-phosphoribosylamino)-4-pyrimidineone  (cytosol)
   Genes: PSHAa0529 and PSHAa2372

2. 2,5-Diamino-6-hydroxy-4-(5-phosphoribosylamino)-pyrimidine, EC 3.5.4.26
   H2O + H+ + 2,5-Diamino-6-(5'-phosphoribosylamino)-4-pyrimidineone => NH3 + 5-Amino-6--5-phosphoribosylaminouracil  (cytosol)
   Genes: PSHAa2374

3. 5-amino-6-(5-phosphoribitylamino)uracil:NADP+ 1'-oxidoreductase, EC 1.1.1.193
   NADP + 5-Amino-6--5-phosphoribitylaminouracil <=> NADPH + H+ + 5-Amino-6--5-phosphoribosylaminouracil  (cytosol)
   Genes: PSHAa2374

4. 3,4-Dihydroxy-2-butanone 4-phosphate synthase, EC 4.1.99.12
   D-Ribulose5-phosphate => Formate + H+ + 3-4-dihydroxy-2-butanone4-phosphate  (cytosol)
   Genes: (PSHAa1233 and PSHAa0529 and PSHAa2372) or (PSHAa1233 and PSHAa0529 and PSHAa2372)

5. 6,7-Dimethyl-8-(1-D-ribityl)lumazine:6,7-dimethyl-8-(1-D-ribityl), EC 2.5.1.78
   4--1-D-Ribitylamino-5-aminouracil + 3-4-dihydroxy-2-butanone4-phosphate <=> 2 H2O + Phosphate + H+ + 6-7-Dimethyl-8--1-D-ribityllumazine  (cytosol)
   Genes: PSHAa2371

6. 6,7-Dimethyl-8-(1-D-ribityl)lumazine:6,7-dimethyl-8-(1-D-ribityl), EC 2.5.1.9
   2 6-7-Dimethyl-8--1-D-ribityllumazine => Riboflavin + 4--1-D-Ribitylamino-5-aminouracil  (cytosol)
   Genes: (PSHAa1734) or (PSHAa2373)

7. ATP:riboflavin 5'-phosphotransferase, EC 2.7.1.26
   ATP + Riboflavin <=> ADP + FMN  (cytosol)
   Genes: PSHAa0917

8. ATP:FMN adenylyltransferase, EC 2.7.7.2
   ATP + FMN => PPi + FAD  (cytosol)
   Genes: PSHAa0917

9. pyrimidine phosphatase, EC 3.1.3.-
   H2O + 5-Amino-6--5-phosphoribitylaminouracil => Phosphate + H+ + 4--1-D-Ribitylamino-5-aminouracil  (cytosol)
   Genes: AUTOCOMPLETION

Subsystem: Riboflavin metabolism